SPC72 (SGD:S000000045)
GO-CAM causal activity model. Organism: Saccharomyces cerevisiae S288C.

Annotated activities:
- SPC72 has microtubule lateral binding [direct assay: PMID 9382872]
- SPC72 has microtubule plus-end binding [direct assay: PMID 12970190]
- SPC72 acts in microtubule nucleation [mutant phenotype: PMID 18573877]
- SPC72 acts in cytoplasmic microtubule organization [mutant phenotype: PMID 9606209]
- SPC72 acts in astral microtubule organization [mutant phenotype: PMID 12970190]
- SPC72 acts in gamma-tubulin complex localization to cytoplasmic side of mitotic spindle pole body [physical interaction: PMID 9670012]
- SPC72 acts in mitotic spindle orientation checkpoint signaling [physical interaction: PMID 17967947]
- SPC72 acts in astral microtubule anchoring at mitotic spindle pole body [mutant phenotype: PMID 12970190]
- SPC72 has protein-containing complex binding; input gamma-tubulin small complex [direct assay: PMID 12970190]
Other statements:
- SPC72 (located in mitotic spindle astral microtubule end) [direct assay: PMID 12970190]
- SPC72 (located in outer plaque of mitotic spindle pole body) [direct assay: PMID 9585415]
- SPC72 (located in outer plaque of spindle pole body) [direct assay: PMID 9670012]
- SPC72 (located in spindle microtubule) [direct assay: PMID 9382872]
- SPC72 (located in spindle pole body) [direct assay: PMID 9382872]